Organism: Mammalia
Source: CORUM 5.0

Subunits:
- Maml2
- NOTCH2
- Rbpj

Complex: MAML2-RBP-Jkappa-Notch2 complex